Pathway figure: Metabolic pathways involving bacteriocins start with the formation and modification of prebacteriocin BacA into BacB and BacC
Paper: Biochemical properties of lactic acid bacteria for efficient silage production: an update. Muhammad Faheem Akhtar, et al. Front Microbiol. 2025;16(NA). PMC12417486, F3

Caption: The metabolic pathways involving bacteriocins start with the formation and modification of prebacteriocin BacA into BacB and BacC. This is followed by its processing into probacteriocin BacP and its translocation via the ABC-transporter BacT. Bacteriocin synthesis is then regulated by a signal sensor histidine protein kinase (HPK), gene transcription is facilitated by the response regulator (RR) protein and an inducer peptide (IP). Finally, immunity is provided by immunity proteins (IMP) such as BacL
